Text mining of the figure suggests these Homo sapiens genes: TFAM, NRF1, SIRT1
Text mining of the figure suggests these Mus musculus genes: Tfam, Nrf1, Sirt1

Caption: A sensor network regulating mitochondrial biogenesis. AMPK activation promotes the expression of PGC-1α and its downstream signals and serves a key role in mitochondrial biogenesis. The activation of AMPK by phosphorylation of SIRT1 enhances PGC-1a dependent transcription. PGC-1α interacts with nuclear receptors and stimulates Nrf1/2 to participate in the expression of various nuclear coding genes and TFAM, leading to an increase of mtDNA replication transcribed on TFAM. These processes ultimately affect mitochondrial biogenesis, promoting mitochondrial mass, ATP synthesis, protein synthesis and glucose absorption. AMPK, AMP-activated protein kinase; SIRT1, sirtuin 1; PGC-1α, proliferator-activated receptor γ coactivator 1α; TFAM, transcription factor A; mtDNA, mitochondrial DNA.
Paper: The mitochondrial biogenesis signaling pathway is a potential therapeutic target for myasthenia gravis via energy metabolism (Review). Lingling Ke, et al. Exp Ther Med. 2021 Jul;22(1):702. PMC8120506, F2
Pathway figure: Mitochondrial biogenesis signaling pathway is a potential therapeutic target for myasthenia gravis via energy metabolism (Review)
